Phospholipid biosynthesis in an organism that the file does not name
Subsystem of OptFlux repository model iFF708, a genome-scale metabolic model of an organism that the file does not name. It holds 38 reactions.

reaction | equation | compartment | EC | gene rule | PMID
Choline kinase | ATP + choline → ADP + choline phosphate | cytosol | - | - | -
Choline-phosphate cytidylyltransferase | CTP + choline phosphate → diphosphate + CDP-choline | cytosol | - | - | -
Cholinephosphotransferase 1 | CDP-choline + diglycerides → CMP + phosphatidylcholines | cytosol | - | - | -
Lipid phosphate phosphatase 1 | diacylglycerol pyrophosphate → phosphatidate + phosphate | cytosol | - | - | -
Phosphatidate cytidylyltransferase | phosphatidate + CTP ⇌ diphosphate + CDP-diacylglycerol | cytosol | - | - | -
CDP-diacylglycerol--inositol 3-phosphatidyltransferase | CDP-diacylglycerol + myo-inositol → 1-phosphatidyl-1D-myo-inositols + CMP | cytosol | - | - | -
Phosphatidylinositol 4-kinase PIK1 | ATP + 1-phosphatidyl-1D-myo-inositols → ADP + 1-phosphatidyl-1D-myo-inositol 4-phosphates | cytosol | - | - | -
1-phosphatidylinositol-3-phosphate 5-kinase FAB1 | ATP + 1-phosphatidyl-1D-myo-inositol 4-phosphates → ADP + 1-phosphatidyl-1D-myo-inositol 4,5-bisphosphates | cytosol | - | - | -
1-phosphatidylinositol-4,5-bisphosphate phosphodiesterase 1 | 1-phosphatidyl-1D-myo-inositol 4,5-bisphosphates → 1D-myo-inositol 1,4,5-trisphosphate + diglycerides | cytosol | - | - | -
Choline/ethanolaminephosphotransferase 1 | CDP-ethanolamine + diglycerides ⇌ CMP + phosphatidylethanolamines | cytosol | - | - | -
Phosphatidylethanolamine N-methyltransferase | S-adenosyl-L-methionine + phosphatidylethanolamines → S-adenosyl-L-homocysteine + phosphatidyl-N-methylethanolamine | cytosol | - | - | -
Methylene-fatty-acyl-phospholipid synthase | S-adenosyl-L-methionine + phosphatidyl-N-methylethanolamine → S-adenosyl-L-homocysteine + phosphatidyl-N-dimethylethanolamine | cytosol | - | - | -
Methylene-fatty-acyl-phospholipid synthase | S-adenosyl-L-methionine + phosphatidyl-N-dimethylethanolamine → S-adenosyl-L-homocysteine + phosphatidylcholines | cytosol | - | - | -
Probable phosphatidylinositol-4-phosphate 5-kinase MSS4 | ATP + 1-phosphatidyl-1D-myo-inositol 4-phosphates → ADP + 1-phosphatidyl-1D-myo-inositol 4,5-bisphosphates | cytosol | - | - | -
Phosphatidylinositol kinase homolog TOR1 | ATP + 1-phosphatidyl-1D-myo-inositols → ADP + 1-phosphatidyl-1D-myo-inositol 3-phosphates | cytosol | - | - | -
Phosphatidylinositol 4-kinase TOR2 | ATP + 1-phosphatidyl-1D-myo-inositols → ADP + 1-phosphatidyl-1D-myo-inositol 3-phosphates | cytosol | - | - | -
Phosphatidylinositol 3-kinase VPS34 | ATP + 1-phosphatidyl-1D-myo-inositols → ADP + 1-phosphatidyl-1D-myo-inositol 3-phosphates | cytosol | - | - | -
Phosphatidylinositol 4-kinase STT4 | ATP + 1-phosphatidyl-1D-myo-inositols → ADP + 1-phosphatidyl-1D-myo-inositol 4-phosphates | cytosol | - | - | -
CDP-diacylglycerol--serine O-phosphatidyltransferase | L-serine + CDP-diacylglycerol ⇌ CMP + phosphatidylserine | cytosol | - | - | -
Phosphatidylserine decarboxylase proenzyme 2 | phosphatidylserine → phosphatidylethanolamines + CO2 | cytosol | - | - | -
Diacylglycerol pyrophosphate phosphatase 1 | phosphatidate → phosphate + diglycerides | cytosol | - | - | -
Glycerol-3-phosphate acyltransferase | 0.169 palmitoyl-[acp] + 0.1 myristoyl-[acp] + 0.27 hexadecanoyl-[acp] + 0.235 oleoyl-[acp] + 0.093 alpha-linolenoyl-[acp] + 0.055 stearoyl-[acp] + glycerone phosphate + 0.062 dodecanoyl-[acp] + 0.017 decanoyl-[acp] → acylglycerone phosphates + acyl-carrier protein | cytosol | - | - | -
Gcyldihydroxyacetonephosphate reductase | NADPH + acylglycerone phosphates → acyl-sn-glycerol 3-phosphates + NADP(+) | cytosol | - | - | -
Probable 1-acyl-sn-glycerol-3-phosphate acyltransferase | 0.169 palmitoyl-[acp] + 0.1 myristoyl-[acp] + 0.27 hexadecanoyl-[acp] + 0.235 oleoyl-[acp] + 0.093 alpha-linolenoyl-[acp] + 0.055 stearoyl-[acp] + 0.062 dodecanoyl-[acp] + acyl-sn-glycerol 3-phosphates + 0.017 decanoyl-[acp] → acyl-carrier protein + phosphatidate | cytosol | - | - | -
1-acylglycerol-3-phosphate acyltransferase | 0.169 palmitoyl-[acp] + 0.1 myristoyl-[acp] + 0.27 hexadecanoyl-[acp] + 0.235 oleoyl-[acp] + 0.093 alpha-linolenoyl-[acp] + 0.055 stearoyl-[acp] + 0.062 dodecanoyl-[acp] + acyl-sn-glycerol 3-phosphates + 0.017 decanoyl-[acp] → acyl-carrier protein + phosphatidate | cytosol | - | - | -
Phosphatidate cytidylyltransferase | CTP + phosphatidate ⇌ diphosphate + CDP-diacylglycerol | mitochondria | - | - | -
Cardiolipin synthetase | CDP-diacylglycerol + phosphatidylglycerol → cardiolipin + CMP | mitochondria | - | - | -
CDP-diacylglycerol--serine O-phosphatidyltransferase | L-serine + CDP-diacylglycerol ⇌ phosphatidylserine + CMP | mitochondria | - | - | -
Phosphatidylserine decarboxylase proenzyme 1, mitochondrial | phosphatidylserine → phosphatidylethanolamines + CO2 | mitochondria | - | - | -
CDP-diacylglycerol--glycerol-3-phosphate 3-phosphatidyltransferase | CDP-diacylglycerol + sn-glycerol 3-phosphate ⇌ phosphatidylglycerophosphate + CMP | mitochondria | - | - | -
Phosphatidylglycerol phosphate phosphatase A | phosphatidylglycerophosphate → phosphatidylglycerol + phosphate | mitochondria | - | - | -
Glycerol-3-phosphate acyltransferase | 0.169 palmitoyl-[acp] + 0.1 myristoyl-[acp] + 0.27 hexadecanoyl-[acp] + 0.235 oleoyl-[acp] + 0.093 alpha-linolenoyl-[acp] + 0.055 stearoyl-[acp] + sn-glycerol 3-phosphate + 0.062 dodecanoyl-[acp] + 0.017 decanoyl-[acp] → acyl-carrier protein + acyl-sn-glycerol 3-phosphates | cytosol | - | - | -
Glycerol-3-phosphate acyltransferase | 0.169 palmitoyl-[acp] + 0.1 myristoyl-[acp] + 0.27 hexadecanoyl-[acp] + 0.235 oleoyl-[acp] + 0.093 alpha-linolenoyl-[acp] + 0.055 stearoyl-[acp] + glycerone phosphate + 0.062 dodecanoyl-[acp] + 0.017 decanoyl-[acp] → acylglycerone phosphates + acyl-carrier protein | cytosol | - | - | -
Glycerol-3-phosphate acyltransferas | 0.169 palmitoyl-[acp] + 0.1 myristoyl-[acp] + 0.27 hexadecanoyl-[acp] + 0.235 oleoyl-[acp] + 0.093 alpha-linolenoyl-[acp] + 0.055 stearoyl-[acp] + sn-glycerol 3-phosphate + 0.062 dodecanoyl-[acp] + 0.017 decanoyl-[acp] → acyl-carrier protein + acyl-sn-glycerol 3-phosphates | cytosol | - | - | -
Inositol-3-phosphate synthase | alpha-D-glucose 6-phosphate → 1D-myo-inositol 3-phosphate | cytosol | - | - | -
Inositol monophosphatase 1 | 1D-myo-inositol 3-phosphate → phosphate + myo-inositol | cytosol | - | - | -
Ethanolamine kinase | ATP + ethanolamine → ADP + ethanolamine phosphate | cytosol | - | - | -
Ethanolamine-phosphate cytidylyltransferase | ethanolamine phosphate + CTP → diphosphate + CDP-ethanolamine | cytosol | - | - | -